Or5ak24 (MGI:MGI:3030828)
Organism: Mus musculus
Type: Gene Ontology causal activity model

Annotated activities:
- Or5ak24 acts causally upstream of or within sensory perception of smell [PMID 14611657]
- Or5ak24 acts causally upstream of or within G protein-coupled receptor signaling pathway [PMID 14611657]
- Or5ak24 has olfactory receptor activity [PMID 14611657]
Other statements:
- Or5ak24 (located in membrane) [PMID 14611657]